The MyD88-independent pathway
The emerging role of Toll-like receptor 4 in myocardial inflammation. Y Yang, et al. Cell Death Dis. 2016 May;7(5):e2234. PMC4917669, F2

(a) The MyD88-independent pathway. (b) Crosstalk between the MyD88-dependent and MyD88-independent pathways. The MyD88-independent pathway can lead to the activation of both IRF and NF-kB and the subsequent expression of IFNs and pro-inflammatory cytokines, respectively. The MyD88-independent pathway is initiated by TRAM and TRIF. After being recruited, TRIF interacts with TBK and IKK-ɛ to phosphorylate the transcription factor IRF3. TRIF can also interact with IRAK1 and IKK-ɛ to activate the transcription factor IRF7. Activated IRFs then translocate into nucleus, bind with DNA, and produce such antiviral molecules as IFN-β. In addition, TRIF can also promote MyD88-independent NF-κB activation in TLR4 signaling pathways. Similar to the MyD88-dependent pathway, TRIF recruits TRAF6 and activates TAK1 through ubiquitination-dependent mechanisms, which in turn activates the NF-κB and MAPK pathways. Moreover, TRIF also activates MyD88-independent NF-κB activation by recruiting RIP1. Thus, TRIF activates IRFs by interacting with TBK1 and IRAK1 and activates NF-κB by interacting with RIP1. Furthermore, RIP1 can interact with FADD, which initiates caspase cascades and then induces cell apoptosis. Gene names: IKK-ɛ, inhibitory κB (IκB) kinase ɛ; IRAK1, interleukin (IL)-1 receptor-associated kinase 1; IRF, IFN-regulatory factor; TANK, TRAF family member-associated NF-κB activator; TRIF, TIR-domain-containing adapter-inducing interferon-β; TLR4, Toll-like receptor 4

Automatic matches of the figure's words to Homo sapiens gene names (unchecked): TLR4, LBP, CD14, MAL, TRAF3, TBK1, TRAF6, IRAK1, IRF3, IRF7
